An enzyme

## Reaction
  oxamate + H2O = oxalate + NH3

## Reactions in KEGG
  Oxamate + H2O <=> Oxalate + Ammonia (R11617)

## Substrates
  oxamate; H2O

## Products
  oxalate; NH3

## Pathways
  Purine metabolism (map00230)
  Metabolic pathways (map01100)
  Microbial metabolism in diverse environments (map01120)

This enzyme is oxamate amidohydrolase.
EC 3.5.1.126
Class: Hydrolases > Acting on carbon-nitrogen bonds, other than peptide bonds > In linear amides
Systematic name: oxamate amidohydrolase
Also called: HpxW

## Comment
  The enzyme has been characterized from the bacterium Klebsiella pneumoniae.

## Orthologs
  oxamate amidohydrolase (hpxW, K22602)

## History
  EC 3.5.1.126 created 2017

## References
  Hicks KA and Ealick SE. Biochemical and structural characterization of Klebsiella pneumoniae oxamate amidohydrolase in the uric acid degradation pathway. Acta Crystallogr D Struct Biol 72:808-16 (2016) PMID:27303801
